Relations of Homo sapiens 4a-hydroxytetrahydrobiopterin in Recon X, through Pathway Commons
Pathway Commons derived these pairs by rule from the database's reactions. Any PMIDs belong to those reactions, and may not test the pair.

4a-hydroxytetrahydrobiopterin is produced from 5,6,7,8-tetrahydrobiopterin [PMID 2575455, 8101641, 8889590, 9450897, 9642259, 9920892 and 5 more]; L-erythro-7,8-dihydrobiopterin [PMID 1355046, 1988938, 10727395]; L-phenylalanine [PMID 9450897, 10727395]; L-tryptophan [PMID 10727395, 12379098]; L-tyrosine [PMID 9920892, 10727395].
4a-hydroxytetrahydrobiopterin is used to produce 6,7-dihydrobiopterin [PMID 7744010, 8352282, 8444860, 10727395]; L-erythro-7,8-dihydrobiopterin [PMID 1355046, 1988938, 10727395].